One subsystem of Imam2011_RhodobacterSphaeroides_MetabolicNetwork (BioModels MODEL1106220000), a genome-scale metabolic model of Cereibacter sphaeroides: 149 reactions and 263 genes (part 2 of 2).

- ATP [cytosol] + H2O [cytosol] + sulfate [periplasm] => ADP [cytosol] + H [cytosol] + Orthophosphate [cytosol] + Sulfate [cytosol]. ABC sulfate transporter, encoded by (RSP_3696 and RSP_3697 and RSP_3698 and RSP_3699) or (RSP_3858 and RSP_3861 and RSP_3860 and RSP_3859).
- sulfate [periplasm] + Sodium [periplasm] <=> Sulfate [cytosol] + Sodium [cytosol]. Sodium/Sulfate symporter, encoded by RSP_3330 or RSP_0656.
- ATP [cytosol] + H2O [cytosol] + alpha,alpha-Trehalose [periplasm] => ADP [cytosol] + H [cytosol] + Orthophosphate [cytosol] + alpha,alpha-Trehalose [cytosol]. ABC trehalose transporter, encoded by RSP_2870 and RSP_2871 and RSP_2872 and RSP_2873.
- H2O [cytosol] => H2O [periplasm]. H2O transport via diffusion, encoded by RSP_2782.
- Calcium [cytosol] + Sodium [periplasm] <=> Calcium [periplasm] + Sodium [cytosol]. Sodium/Calcium antiporter (1:1), encoded by RSP_2638.
- H [periplasm] + Sodium [cytosol] <=> H [cytosol] + Sodium [periplasm]. Sodium/H+ antiporter, encoded by RSP_0998.
- CO2 [periplasm] <=> CO2 [cytosol]. CO2 transport via diffusion, encoded by unknown gene.
- Oxygen [periplasm] <=> Oxygen [cytosol]. O2 transport via diffusion, encoded by unknown gene.
- ATP [cytosol] + H2O [cytosol] + Taurine [periplasm] => ADP [cytosol] + H [cytosol] + Orthophosphate [cytosol] + Taurine [cytosol]. Taurine ABC transporter, encoded by (RSP_0180 and RSP_0181 and RSP_0179) or (RSP_0940 and RSP_0941 and RSP_0942) or (RSP_0346 and RSP_0347 and RSP_0348 and RSP_0349).
- ATP [cytosol] + H2O [cytosol] + Zinc [periplasm] => ADP [cytosol] + H [cytosol] + Orthophosphate [cytosol] + Zinc [cytosol]. ABC zinc transporter, encoded by RSP_3571 and RSP_3567 and RSP_3568.
- Phosphoenolpyruvate [cytosol] + D-Mannose [periplasm] => Pyruvate [cytosol] + D-Mannose6-phosphate [cytosol]. mannose transport via PEP:Pyr PTS, encoded by RSP_1685.
- ATP [cytosol] + H2O [cytosol] + Nickel [periplasm] => ADP [cytosol] + H [cytosol] + Orthophosphate [cytosol] + Nickel [cytosol]. ABC Nickel transporter, encoded by RSP_1478 and RSP_1479 and RSP_1480 and RSP_1481.
- ATP [cytosol] + H2O [cytosol] + D-Glucose [periplasm] => ADP [cytosol] + H [cytosol] + Orthophosphate [cytosol] + D-Glucose [cytosol]. ABC Glucose transporter, encoded by ?.
- Acetate [periplasm] + Sodium [periplasm] => Acetate [cytosol] + Sodium [cytosol]. Acetate via Na+ symport, encoded by RSP_3142.
- ATP [cytosol] + H2O [cytosol] + L-Phenylalanine [periplasm] => ADP [cytosol] + H [cytosol] + Orthophosphate [cytosol] + L-Phenylalanine [cytosol]. ABC L-phenylalanine transporter, encoded by ?.
- ATP [cytosol] + H2O [cytosol] + L-Tryptophan [periplasm] => ADP [cytosol] + H [cytosol] + Orthophosphate [cytosol] + L-Tryptophan [cytosol]. ABC L-Tryptophan transporter, encoded by ?.
- ATP [cytosol] + H2O [cytosol] + L-Serine [periplasm] => ADP [cytosol] + H [cytosol] + Orthophosphate [cytosol] + L-Serine [cytosol]. ABC L-Serine transporter, encoded by ?.
- ATP [cytosol] + H2O [cytosol] + L-Threonine [periplasm] => ADP [cytosol] + H [cytosol] + Orthophosphate [cytosol] + L-Threonine [cytosol]. ABC L-Threonine transporter, encoded by ?.
- Glyoxylate [periplasm] + Sodium [periplasm] => Glyoxylate [cytosol] + Sodium [cytosol]. Glyoxylate via Na+ symport, encoded by ?.
- Formate [periplasm] + H [periplasm] <=> Formate [cytosol] + H [cytosol]. Formate via proton symport, encoded by ?.
- Formaldehyde [periplasm] <=> Formaldehyde [cytosol]. Formaldehyde via diffusion, encoded by unknown gene.
- ATP [cytosol] + H2O [cytosol] + L-Ornithine [periplasm] => ADP [cytosol] + H [cytosol] + Orthophosphate [cytosol] + L-Ornithine [cytosol]. ABC L-Ornithine transporter, encoded by RSP_0371 and RSP_0372 and RSP_0373 and RSP_0374.
- Urea [periplasm] <=> Urea [cytosol]. Urea via diffusion, encoded by unknown gene.
- beta-Alanine [periplasm] + H [periplasm] => beta-Alanine [cytosol] + H [cytosol]. Beta-Alanine via proton symport, encoded by ?.
- Uracil [periplasm] + Sodium [periplasm] => Uracil [cytosol] + Sodium [cytosol]. Uracil via Na+ symport, encoded by RSP_3174.
- Cytosine [periplasm] + Sodium [periplasm] => Cytosine [cytosol] + Sodium [cytosol]. Cytosine via Na+ symport, encoded by RSP_3174.
- Benzoate [periplasm] + H [periplasm] => Benzoate [cytosol] + H [cytosol]. Benzoate via proton symport, encoded by RSP_2091.
- (R)-Lactate [periplasm] + H [periplasm] => (R)-Lactate [cytosol] + H [cytosol]. (R)-Lactate via proton symport, encoded by ?.
- (S)-Lactate [periplasm] + H [periplasm] => (S)-Lactate [cytosol] + H [cytosol]. (S)-Lactate via proton symport, encoded by ?.
- (R)-Malate [periplasm] + 2 Sodium [periplasm] <=> (R)-Malate [cytosol] + 2 Sodium [cytosol]. (R)-Malate transport via Na+ symport, encoded by RSP_0910 and RSP_0911 and RSP_0912.
- Magnesium [periplasm] => Magnesium [cytosol]. Magnesium transporter, encoded by RSP_1897.
- D-Gluconicacid [periplasm] + H [periplasm] <=> D-Gluconicacid [cytosol] + H [cytosol]. Gluconate via proton symport, encoded by ?.
- D-Glucuronate [periplasm] + H [periplasm] <=> D-Glucuronate [cytosol] + H [cytosol]. D-Glucuronate via proton symport, encoded by ?.
- ATP [cytosol] + H2O [cytosol] + Potassium [periplasm] => ADP [cytosol] + H [cytosol] + Orthophosphate [cytosol] + Potassium [cytosol]. ABC Potassium transporter, encoded by RSP_1266 and RSP_2841 and RSP_2842.
- Adenine [periplasm] + Sodium [periplasm] => Adenine [cytosol] + Sodium [cytosol]. Adenine via Na+ symport, encoded by RSP_3174.
- Thymine [periplasm] + Sodium [periplasm] => Thymine [cytosol] + Sodium [cytosol]. Thymine via Na+ symport, encoded by RSP_3174.
- Guanine [periplasm] + Sodium [periplasm] => Guanine [cytosol] + Sodium [cytosol]. Guanine via Na+ symport, encoded by RSP_3174.
- Riboflavin [periplasm] + Sodium [periplasm] => Riboflavin [cytosol] + Sodium [cytosol]. Riboflavin via Na+ symport, encoded by ?.
- Hypoxanthine [periplasm] + Sodium [periplasm] => Hypoxanthine [cytosol] + Sodium [cytosol]. Hypoxanthine via Na+ symport, encoded by RSP_3174.
- Xanthine [periplasm] + Sodium [periplasm] => Xanthine [cytosol] + Sodium [cytosol]. Xanthine via Na+ symport, encoded by RSP_3174.
- 5,6-Dihydrouracil [periplasm] + Sodium [periplasm] => 5,6-Dihydrouracil [cytosol] + Sodium [cytosol]. 5,6-Dihydrouracil via Na+ symport, encoded by RSP_3174.
- ATP [cytosol] + H2O [cytosol] + Cobinamide [periplasm] => ADP [cytosol] + H [cytosol] + Orthophosphate [cytosol] + Cobinamide [cytosol]. ABC Cobinamide transporter, encoded by ?.
- D-Glycerate [periplasm] + H [periplasm] <=> D-Glycerate [cytosol] + H [cytosol]. D-Glycerate via proton symport, encoded by ?.
- Ethanol [periplasm] + H [periplasm] => Ethanol [cytosol] + H [cytosol]. Ethanol via proton symport, encoded by ?.
- Hydrogen [periplasm] <=> Hydrogen [cytosol]. Hydrogen via diffusion, encoded by unknown gene.
- ATP [cytosol] + H2O [cytosol] + D-Phenylalanine [periplasm] => ADP [cytosol] + H [cytosol] + Orthophosphate [cytosol] + D-Phenylalanine [cytosol]. ABC D-phenylalanine transporter, encoded by ?.
- Nitrite [periplasm] + H [periplasm] <=> Nitrite [cytosol] + H [cytosol]. Nitrite via proton symport, encoded by ?.
- ATP [cytosol] + H2O [cytosol] + Nitrate [periplasm] <=> ADP [cytosol] + H [cytosol] + Orthophosphate [cytosol] + Nitrate [cytosol]. ABC Nitrate transporter, encoded by (RSP_3154 and RSP_3151 and RSP_3152 and RSP_3153) or (RSP_3154 and RSP_0180 and RSP_0181 and RSP_0179).
- Nitrogen [periplasm] <=> Nitrogen [cytosol]. Nitrogen via diffusion, encoded by unknown gene.
- Propanoate [periplasm] + H [periplasm] => Propanoate [cytosol] + H [cytosol]. Propanoate  via proton symport, encoded by ?.
- ATP [cytosol] + H2O [cytosol] + D-Arabitol [periplasm] => ADP [cytosol] + H [cytosol] + Orthophosphate [cytosol] + D-Arabitol [cytosol]. ABC D-Arabitol transporter, encoded by ?.
- ATP [cytosol] + H2O [cytosol] + L-Cysteate [periplasm] => ADP [cytosol] + H [cytosol] + Orthophosphate [cytosol] + L-Cysteate [cytosol]. ABC L-Cysteate transporter, encoded by ?.
- ATP [cytosol] + H2O [cytosol] + D-Aspartate [periplasm] => ADP [cytosol] + H [cytosol] + Orthophosphate [cytosol] + D-Aspartate [cytosol]. ABC D-Aspartate transporter, encoded by ?.
- 2',3'-CyclicAMP [periplasm] + H [periplasm] <=> 2',3'-CyclicAMP [cytosol] + H [cytosol]. 2',3'-Cyclic AMP  via proton symport, encoded by ?.
- 2',3'-CyclicCMP [periplasm] + H [periplasm] <=> 2',3'-CyclicCMP [cytosol] + H [cytosol]. 2',3'-Cyclic CMP  via proton symport, encoded by ?.
- 2',3'-CyclicUMP [periplasm] + H [periplasm] <=> 2',3'-CyclicUMP [cytosol] + H [cytosol]. 2',3'-Cyclic UMP  via proton symport, encoded by ?.
- 2',3'-CyclicGMP [periplasm] + H [periplasm] <=> 2',3'-CyclicGMP [cytosol] + H [cytosol]. 2',3'-Cyclic GMP  via proton symport, encoded by ?.
- ATP [cytosol] + H2O [cytosol] + D-Arabinose [periplasm] => ADP [cytosol] + H [cytosol] + Orthophosphate [cytosol] + D-Arabinose [cytosol]. ABC D-Arabinose transporter, encoded by ?.
- ATP [cytosol] + H2O [cytosol] + Xylitol [periplasm] => ADP [cytosol] + H [cytosol] + Orthophosphate [cytosol] + Xylitol [cytosol]. ABC Xylitol transporter, encoded by ?.
- ATP [cytosol] + H2O [cytosol] + Cholinephosphate [periplasm] => ADP [cytosol] + H [cytosol] + Orthophosphate [cytosol] + Cholinephosphate [cytosol]. ABC Choline phosphate transporter, encoded by ?.
- ATP [cytosol] + H2O [cytosol] + Ribitol [periplasm] => ADP [cytosol] + H [cytosol] + Orthophosphate [cytosol] + Ribitol [cytosol]. ABC Ribitol transporter, encoded by ?.
- Glycolate [periplasm] + Sodium [periplasm] => Glycolate [cytosol] + Sodium [cytosol]. Glycolate via Na+ symport, encoded by RSP_3174.
- 2-Oxoglutarate [periplasm] + H [periplasm] => 2-Oxoglutarate [cytosol] + H [cytosol]. 2-Oxoglutarate  via proton symport, encoded by ?.
- 4-Hydroxy-2-oxoglutarate [periplasm] + H [periplasm] => 4-Hydroxy-2-oxoglutarate [cytosol] + H [cytosol]. 4-Hydroxy-2-oxoglutarate  via proton symport, encoded by ?.
- D-Altronate [periplasm] + H [periplasm] <=> D-Altronate [cytosol] + H [cytosol]. D-Altronate  via proton symport, encoded by ?.
- Deoxyribose [periplasm] + H [periplasm] => Deoxyribose [cytosol] + H [cytosol]. Deoxyribose  via proton symport, encoded by ?.
- ATP [cytosol] + H2O [cytosol] + Cys-Gly [periplasm] => ADP [cytosol] + H [cytosol] + Orthophosphate [cytosol] + Cys-Gly [cytosol]. ABC Cys-Gly transporter, encoded by (RSP_0804 and RSP_0805 and RSP_0806 and RSP_0807) or (RSP_0803 and RSP_0805 and RSP_0806 and RSP_0807) or (RSP_1451 and RSP_1452 and RSP_1453 and RSP_1454) or (RSP_3524 and RSP_3523 and RSP_3522 and RSP_3520) or (RSP_3525 and RSP_3523 and RSP_3522 and RSP_3520) or (RSP_3248 and RSP_3249 and RSP_3250 and RSP_3251) or (RSP_3255 and RSP_3257 and RSP_3258 and RSP_3252) or (RSP_0704 and RSP_0703 and RSP_0702 and RSP_0701) or (RSP_3231 and RSP_3232 and RSP_3235 and RSP_3236) or (RSP_3231 and RSP_3232 and RSP_3235 and RSP_3235) or (RSP_2702 and RSP_2700 and RSP_2701 and RSP_2703).
- Hippurate [periplasm] + H [periplasm] <=> Hippurate [cytosol] + H [cytosol]. Hippurate  via proton symport, encoded by ?.
- Chitobiose [periplasm] + H [periplasm] <=> Chitobiose [cytosol] + H [cytosol]. Chitobiose  via proton symport, encoded by ?.
- D-1-Aminopropan-2-olO-phosphate [periplasm] + H [periplasm] <=> D-1-Aminopropan-2-olO-phosphate [cytosol] + H [cytosol]. D-1-Aminopropan-2-ol O-phosphate  via proton symport, encoded by ?.
- Acetamide [periplasm] + H [periplasm] <=> Acetamide [cytosol] + H [cytosol]. Acetamide  via proton symport, encoded by ?.
- (R)-2-Methylmalate [periplasm] + H [periplasm] => (R)-2-Methylmalate [cytosol] + H [cytosol]. (R)-2-Methylmalate  via proton symport, encoded by ?.
- 3-Phospho-D-glycerate [periplasm] + H [periplasm] => 3-Phospho-D-glycerate [cytosol] + H [cytosol]. 3-Phospho-D-glycerate  via proton symport, encoded by ?.
- Hydrogensulfide [periplasm] <=> Hydrogensulfide [cytosol]. Hydrogen sulfide via diffusion, encoded by unknown gene.
- ATP [cytosol] + H2O [cytosol] + Biotin [periplasm] => ADP [cytosol] + H [cytosol] + Orthophosphate [cytosol] + Biotin [cytosol]. ABC Biotin transporter, encoded by ?.
- ATP [cytosol] + H2O [cytosol] + Nicotinate [periplasm] => ADP [cytosol] + H [cytosol] + Orthophosphate [cytosol] + Nicotinate [cytosol]. ABC Nicotinate transporter, encoded by ?.
- Methanol [periplasm] + H [periplasm] => Methanol [cytosol] + H [cytosol]. Methanol  via proton symport, encoded by ?.
- 5'-Methylthioadenosine [periplasm] + H [periplasm] <=> 5'-Methylthioadenosine [cytosol] + H [cytosol]. 5'-Methylthioadenosine  via proton symport, encoded by ?.
- Glycolaldehyde [periplasm] + H [periplasm] <=> Glycolaldehyde [cytosol] + H [cytosol]. Glycolaldehyde  via proton symport, encoded by ?.
- Methanethiol [periplasm] + H [periplasm] <=> Methanethiol [cytosol] + H [cytosol]. Methanethiol  via proton symport, encoded by ?.
- meso-Tartaricacid [periplasm] + H [periplasm] <=> meso-Tartaricacid [cytosol] + H [cytosol]. meso-Tartaric acid  via proton symport, encoded by ?.
- 4-Coumarate [periplasm] + H [periplasm] <=> 4-Coumarate [cytosol] + H [cytosol]. 4-Coumarate  via proton symport, encoded by ?.
- Selenide [periplasm] + H [periplasm] <=> Selenide [cytosol] + H [cytosol]. Selenide  via proton symport, encoded by ?.
- 5-Methylcytosine [periplasm] + H [periplasm] <=> 5-Methylcytosine [cytosol] + H [cytosol]. 5-Methylcytosine  via proton symport, encoded by ?.
- Aminoacetaldehyde [periplasm] + H [periplasm] <=> Aminoacetaldehyde [cytosol] + H [cytosol]. Aminoacetaldehyde  via proton symport, encoded by ?.
- Ethanolamine [periplasm] + H [periplasm] <=> Ethanolamine [cytosol] + H [cytosol]. Ethanolamine  via proton symport, encoded by ?.
- ATP [cytosol] + H2O [cytosol] + Dethiobiotin [periplasm] => ADP [cytosol] + H [cytosol] + Orthophosphate [cytosol] + Dethiobiotin [cytosol]. ABC Dethiobiotin transporter, encoded by ?.
- 5'-Deoxyadenosine [periplasm] + H [periplasm] <=> 5'-Deoxyadenosine [cytosol] + H [cytosol]. 5'-Deoxyadenosine  via proton symport, encoded by ?.
- 3-Sulfopyruvate [periplasm] + H [periplasm] <=> 3-Sulfopyruvate [cytosol] + H [cytosol]. 3-Sulfopyruvate  via proton symport, encoded by ?.
- 4-Aminobutyraldehyde [periplasm] + H [periplasm] <=> 4-Aminobutyraldehyde [cytosol] + H [cytosol]. 4-Aminobutyraldehyde  via proton symport, encoded by ?.
- ATP [cytosol] + H2O [cytosol] + D-Proline [periplasm] => ADP [cytosol] + H [cytosol] + Orthophosphate [cytosol] + D-Proline [cytosol]. ABC D-Proline transporter, encoded by ?.
- 3'-AMP [periplasm] + H [periplasm] <=> 3'-AMP [cytosol] + H [cytosol]. 3'-AMP transport via proton symport, encoded by ?.
- 3'-UMP [periplasm] + H [periplasm] <=> 3'-UMP [cytosol] + H [cytosol]. 3'-UMP transport via proton symport, encoded by ?.
- 3'-GMP [periplasm] + H [periplasm] <=> 3'-GMP [cytosol] + H [cytosol]. 3'-GMP transport via proton symport, encoded by ?.
- 3'-CMP [periplasm] + H [periplasm] <=> 3'-CMP [cytosol] + H [cytosol]. 3'-CMP transport via proton symport, encoded by ?.
- Sulfite [periplasm] + H [periplasm] => Sulfite [cytosol] + H [cytosol]. Sulfite  via proton symport, encoded by ?.

Subsystem: Transport, inner membrane